Organism: Escherichia coli K-12 MG1655
Source: ECMDB

Proteins:
D-serine/D-alanine/glycine transporter (cycA, Z5819, P0AAE1); GSH-dependent disulfide bond oxidoreductase (yfcG, b2302, P77526); Glutamate--cysteine ligase (gshA, b2688, P0A6W9); Glutamate/aspartate periplasmic-binding protein (gltI, b0655, P37902); Glutamate/aspartate transport ATP-binding protein gltL (gltL, b0652, P0AAG3); Glutamate/aspartate transport system permease protein gltJ (gltJ, b0654, P0AER3); Glutamate/aspartate transport system permease protein gltK (gltK, b0653, P0AER5); Glutathione S-transferase (gst, b1635, P0A9D2); Glutathione reductase (gor, b3500, P06715); Glutathione synthetase (gshB, b2947, P04425); Proton glutamate symport protein (gltP, b4077, P21345); Sodium/glutamate symport carrier protein (gltS, b3653, P0AER8)

Metabolites:
2-(S-Glutathionyl)acetyl chloride; 2-(S-Glutathionyl)acetyl glutathione; 3,4-Dihydro-3-hydroxy-4-S-glutathionyl bromobenzene; 4,5-Dihydro-4-hydroxy-5-S-glutathionyl-benzo[a]pyrene; ADP; Adenosine triphosphate; Benzo[a]pyrene-4,5-oxide; Bromobenzene-3,4-oxide; Glutathione; Glutathione disulfide; Glycine; Hydrogen ion; L-Cysteine; L-Glutamate; NADP; NADPH; Phosphate; Sodium; Water; gamma-Glutamylcysteine

Reactions of these enzymes among the pathway's metabolites:
1. gamma-Glutamylcysteine + Glycine + Adenosine triphosphate => Hydrogen ion + Phosphate + Adenosine diphosphate + Glutathione + ADP; enzyme: Glutathione synthetase (gshB)
2. Bromobenzene-3,4-oxide + Glutathione <= 3,4-Dihydro-3-hydroxy-4-S-glutathionyl bromobenzene; enzyme: Glutathione S-transferase (gst)

Pathway: glutathione metabolism III (PW002018)